Nfkbiz mouse PMID:28740238
Organism: Mus musculus
Type: Gene Ontology causal activity model
Gene products: Nfkbiz

Activities:
1. activity of Nfkbiz [mutant phenotype: PMID 28740238]
   occurs in: skin [PMID 28740238]
   part of: inflammatory response [PMID 28740238]

2. activity of Nfkbiz [mutant phenotype: PMID 28740238]
   occurs in: skin [PMID 28740238]
   part of: response to Gram-positive bacterium [PMID 28740238]

3. activity of Nfkbiz [mutant phenotype: PMID 28740238]
   occurs in: serum [PMID 28740238]
   part of: immunoglobulin production involved in immunoglobulin-mediated immune response [PMID 28740238]

4. activity of Nfkbiz [mutant phenotype: PMID 28740238]
   occurs in: CD4-positive helper T cell [PMID 28740238]
   part of: cell growth [PMID 28740238]

5. activity of Nfkbiz [mutant phenotype: PMID 28740238]
   occurs in: skin [PMID 28740238]
   part of: cytokine production [PMID 28740238]

6. activity of Nfkbiz [mutant phenotype: PMID 28740238]
   occurs in: skin [PMID 28740238]
   part of: chemokine production [PMID 28740238]

7. activity of Nfkbiz [mutant phenotype: PMID 28740238]
   part of: establishment of skin barrier [PMID 28740238]